ALG11 (Homo sapiens): relations recorded in Comparative Toxicogenomics Database

ALG11 is affected by aflatoxin B1 [PMID 27153756]; dicrotophos [PMID 28302478]; gallic acid [PMID 34408198]; ivermectin [PMID 32959892]; sodium arsenite [PMID 28595984]; valproic acid [PMID 29154799].